N-chloromethylbrucine
Homo sapiens, Comparative Toxicogenomics Database, MeSH C118330

Interactions in context:
- N-chloromethylbrucine inhibits the reaction [Acetylcholine results in increased activity of CHRM2 protein] (PMID 10101037)
- N-chloromethylbrucine promotes the reaction [N-Methylscopolamine binds to CHRM2 protein] (PMID 9495826)
- N-chloromethylbrucine promotes the reaction [Acetylcholine binds to CHRM3 protein] (PMID 9495826)
- N-chloromethylbrucine promotes the reaction [Acetylcholine results in increased activity of CHRM3 protein] (PMID 10101037)
